High-affinity gluconate transporter (gntT, b3415, UniProt P39835); also called Gluconate permease, Gnt-I system

Organism: Escherichia coli K-12 MG1655
Location: Cell inner membrane; Multi-pass membrane protein
General function: Involved in gluconate transmembrane transporter activity
Specific function: Part of the gluconate utilization system Gnt-I; high- affinity intake of gluconate

Metabolites:
Gluconic acid; Hydrogen ion

Gene Ontology:
Component: cell part; membrane
Function: carboxylic acid transmembrane transporter activity; gluconate transmembrane transporter activity; monocarboxylic acid transmembrane transporter activity; organic acid transmembrane transporter activity; substrate-specific transmembrane transporter activity; transmembrane transporter activity; transporter activity
Process: carboxylic acid transport; establishment of localization; gluconate transport; monocarboxylic acid transport; organic acid transport; transport

References:
PMID 9278503, PMID 7984428, PMID 15919996, PMID 16738553, PMID 3040894, PMID 9045817, PMID 2845225, PMID 16397293, PMID 8987614